COG1 (SGD:S000003191)
Organism: Saccharomyces cerevisiae S288C
Type: Gene Ontology causal activity model

Annotated activities:
- COG1 acts in retrograde transport, vesicle recycling within Golgi [mutant phenotype: PMID 11703943]
- COG1 acts in intra-Golgi vesicle-mediated transport [mutant phenotype: PMID 11703943]
- COG1 acts in Golgi organization [mutant phenotype: PMID 15932880]
- COG1 acts in cytoplasm to vacuole targeting by the Cvt pathway [mutant phenotype: PMID 20065092]
- COG1 has protein-macromolecule adaptor activity [mutant phenotype: PMID 15932880]
Other statements:
- COG1 (part of COG complex) [mutant phenotype: PMID 11703943]